LXB4 (cpd03756) in ModelSEED biochemistry

formula C20H31O5, charge -1, mass 351.0; SMILES CCCCC[C@H](O)[C@H](O)/C=C/C=C/C=C\C=C\[C@@H](O)CCCC(=O)[O-]; InChIKey UXVRTOKOJOMENI-WLPVFMORSA-M

Synonyms: (5S,14R,6E,8Z,10E,12E,15S)-5,14,15-trihydroxy-6,8,10,12-eicosatetraenoate; (5S,6E,8Z,10E,12E,14R,15S)-5,14,15-trihydroxyeicosa-6,8,10,12-tetraenoate; (5S,6E,8Z,10E,12E,14R,15S)-5,14,15-trihydroxyicosa-6,8,10,12-tetraenoate; (6E,8Z,10E,12E)-(5S,14R,15S)-Trihydroxyicosa-6,8,10,12-tetraenoic acid; 5(S),14(R)-lipoxin B4(1-); 5S,14R,15S-8-cis-lipoxin B(1-); 5S,14R,15S-Trihydroxy-6E,8Z,10E,12E-eicosatetraenoic acid; Lipoxin B4

KEGG C06315; MetaCyc CPD66-56; ChEBI 67031

Formed in:
- H2O + 5,6-Epoxytetraene <=> LXB4 (rxn04839, EC 3.3.2.-)
- O2 + 15(S)-HETE => LXB4 (rxn40833)
- O2 + LTA4 + Donor-H2 <=> LXB4 + Acceptor (rxn46686)
- 2 H2O + O2 + 2 LTA4 => 2 LXB4 (rxn52652)
- (5S,7E,9E,11Z,13E,15S)-15-hydroperoxy-5-hydroxyicosa-7,9,11,13-tetraenoate => LXB4 (rxn58557)
- H2O + (7E,9E,11Z,13E,15S)-(5S,6S)-5,6-epoxyicosa-15-hydroxy-7,9,11,13-tetraenoate <=> LXB4 (rxn59756)
Consumed in:
- O2 + LXB4 + reduced [NADPH--hemoprotein reductase] <=> H2O + H+ + 20-hydroxy-lipoxin B4 + oxidized [NADPH--hemoprotein reductase] (rxn52666)